Organism: Mycobacterium sp. (strain KMS)

Sub-pathway: L-threonine from L-aspartate
Step 4 of 5: Homoserine kinase, gene thrB (Mkms_3968), UniProt A1UK02, EC 2.7.1.39
  L-homoserine + ATP = O-phospho-L-homoserine + ADP + H(+) [RHEA:13985]
  Location: Cytoplasm
  Evidence for the pathway: by sequence model

Pathway: L-threonine biosynthesis (amino-acid biosynthesis) in Mycobacterium sp. (strain KMS).
